Participants:
- (4S)-phospho-(5E,7Z,10Z,13Z,16Z,19Z)-docosahexaenoyl-CoA [4(S)-phospho-(5E,7Z,10Z,13Z,16Z,19Z)-docosahexaenoyl-CoA(6-)]: CHEBI:760568; formula C43H61N7O21P4S, charge -6
- (2E,4Z,7Z,10Z,13Z,16Z,19Z)-docosaheptaenoyl-CoA [(2E,4Z,7Z,10Z,13Z,16Z,19Z)-docosaheptaenoyl-CoA(4−)]: CHEBI:77559; formula C43H60N7O17P3S, charge -4; SMILES CC/C=C\C/C=C\C/C=C\C/C=C\C/C=C\C/C=C\C=C\C(=O)SCCNC(=O)CCNC(=O)[C@H](O)C(C)(C)COP(=O)([O-])OP(=O)([O-])OC[C@H]1O[C@@H](n2cnc3c(N)ncnc32)[C@H](O)[C@@H]1OP(=O)([O-])[O-]
- phosphate [hydrogenphosphate]: CHEBI:43474; formula HO4P, charge -2; SMILES O=P([O-])([O-])O
Status: approved, chemically balanced.

Literature: PMID:40537578

These participants make up RHEA:89059: (4S)-phospho-(5E,7Z,10Z,13Z,16Z,19Z)-docosahexaenoyl-CoA = (2E,4Z,7Z,10Z,13Z,16Z,19Z)-docosaheptaenoyl-CoA + phosphate
